Caption: Metabolic pathway prediction and concentration changes in discriminatory volatile metabolites in this study
Paper: Fermentation Characteristics of Fermented Milk with Streptococcus thermophilus CICC 6063 and Lactobacillus helveticus CICC 6064 and Volatile Compound Dynamic Profiles during Fermentation and Storage. Xiaoxin Zhao, et al. Molecules. 2024 Mar;29(6). PMC10975440, F5
Pathway figure: Fermentation Characteristics of Fermented Milk with Streptococcus thermophilus CICC 6063 and Lactobacillus helveticus CICC 6064 and Volatile Compound Dynamic Profiles during Fermentation and Storage
